EC 1.2.1.3: aldehyde dehydrogenase (NAD+) (BRENDA) (part 5 of 9)

Hink, U.; Daiber, A.; Kayhan, N.; Trischler, J.; Kraatz, C.; Oelze, M.; Mollnau, H.; Wenzel, P.; Vahl, C.F.; Ho, K.K.; Weiner, H.; Munzel, T. Oxidative inhibition of the mitochondrial aldehyde dehydrogenase promotes nitroglycerin tolerance in human blood vessels (2007), J. Am. Coll. Cardiol., 50, 2226-2232.
Organisms: Homo sapiens
Protein: ALDH2 (P05091)
Substrates and products: 2-hydroxy-3-nitrobenzaldehyde + NAD+ + H2O -> 2-hydroxy-3-nitrobenzoic acid + NADH + H+; benzaldehyde + NAD+ + H2O -> benzoate + NADH + H+
Cofactors: NAD+
Inhibitors (-): benomyl; nitroglycerin (intravenous nitroglycerin treatment inhibits ALDH-2 activity, activity can be restored using dithiothreitol)
Localisation: mitochondrion
Source tissue: blood vessel
Names used: ALDH-2

Povsic, T.J.; Zavodni, K.L.; Kelly, F.L.; Zhu, S.; Goldschmidt-Clermont, P.J.; Dong, C.; Peterson, E.D. Circulating progenitor cells can be reliably identified on the basis of aldehyde dehydrogenase activity (2007), J. Am. Coll. Cardiol., 50, 2243-2248.
Organisms: Homo sapiens
Substrates and products: acetaldehyde + NAD+ + H2O -> acetate + NADH + H+
Cofactors: NAD+
Inhibitors (-): 4-diethylaminobenzaldehyde (potent inhibitor)
Source tissue: endogenous progenitor cell
Names used: ALDH

Larson, H.N.; Zhou, J.; Chen, Z.; Stamler, J.S.; Weiner, H.; Hurley, T.D. Structural and functional consequences of coenzyme binding to the inactive Asian variant of mitochondrial aldehyde dehydrogenase: roles of residues 475 and 487 (2007), J. Biol. Chem., 282, 12940-12950.
Organisms: Homo sapiens
Protein: ALDH2 (P05091)
Substrates and products: acetaldehyde + NAD+ + H2O -> acetate + NADH + H+
Cofactors: NAD+
Variants: K487E (reduced activity); R475Q (the mutant is less thermally stable by 15°C and shows 2fold reduction in kcat-value compared to the wild type enzyme)
Crystal structure: sitting drop vapour diffusion method with 100 mM ACES, pH 6.6-6.8, 5-10 mM MgCl2, 100 mM guanidine HCl, 15% (w/v) PEG 6000, and 4-8 mM dithiothreitol
Cloning: expressed in Escherichia coli BL21(DE3) cells
Purification: DEAE-Sepharose chromatography
Names used: ALDH2

Shoeb, M.; Xiao, T.L.; Hodge, R.P.; Ansari, N.H. A specific and sensitive enzyme activity assay for aldehyde dehydrogenase 1A1 (ALDH1A1) (2008), J. Cell Tissue Res., 8, 1203-1209.
Organisms: Bos taurus, Rattus norvegicus
Substrates and products: (2E)-4-hydroxy-2-nonenal + NAD+ + H2O -> (2E)-4-hydroxy-2-nonenoic acid + NADH + H+ [Rattus norvegicus, Bos taurus]; 7-methoxy-1-naphthaldehyde + NAD+ + H2O -> 7-methoxy-1-naphthoic acid + NADH + H+ [Rattus norvegicus, Bos taurus]; propionaldehyde + NAD+ + H2O -> propionate + NADH + H+ [Rattus norvegicus, Bos taurus]
Cofactors: NAD+ (dependent) [Rattus norvegicus, Bos taurus]
Source tissue: lens [Rattus norvegicus, Bos taurus]
Names used: aldehyde dehydrogenase 1A1 [Rattus norvegicus, Bos taurus]; ALDH1A1 [Rattus norvegicus, Bos taurus]

Cahill, M.A.; Vogt, J.A.; Servos, J.; Wozny, W.; Schwall, G.P.; Groebe, K.; Schrattenholz, A.; Stegmann, W. Metabolically stable isotope labeling prior to electrophoretic protein separation reveals differences in fractional synthesis rates between mitochondrial aldehyde dehydrogenase isoforms (2007), J. Chromatogr. A, 1161, 67-70.
Organisms: Mus musculus
Protein: Aldh2 (P47738)
Cofactors: NAD+
Localisation: mitochondrion
Source tissue: liver
pI: 7.7 (precursor protein, isoelectric focusing)
Names used: ALDH2; mitochondrial aldehyde dehydrogenase

Ohsawa, I.; Nishimaki, K.; Murakami, Y.; Suzuki, Y.; Ishikawa, M.; Ohta, S. Age-dependent neurodegeneration accompanying memory loss in transgenic mice defective in mitochondrial aldehyde dehydrogenase 2 activity (2008), J. Neurosci., 28, 6239-6249.
Organisms: Mus musculus
Protein: Aldh2 (P47738)
Substrates and products: 4-hydroxy-2-nonenal + NAD+ + H2O -> 4-hydroxy-2-nonenoate + NADH + H+
Cofactors: NAD+
Localisation: mitochondrion
Source tissue: brain; hippocampus; neuron
Names used: aldehyde dehydrogenase 2; ALDH2

Cheung, A.M.; Wan, T.S.; Leung, J.C.; Chan, L.Y.; Huang, H.; Kwong, Y.L.; Liang, R.; Leung, A.Y. Aldehyde dehydrogenase activity in leukemic blasts defines a subgroup of acute myeloid leukemia with adverse prognosis and superior NOD/SCID engrafting potential (2007), Leukemia, 21, 1423-1430.
Organisms: Homo sapiens
Substrates and products: acetaldehyde + NAD+ + H2O -> acetate + NADH + H+
Cofactors: NAD+
Source tissue: bone marrow; leukemic stem cell
Names used: ALDH

Ma, S.; Chan, K.W.; Lee, T.K.; Tang, K.H.; Wo, J.Y.; Zheng, B.J.; Guan, X.Y. Aldehyde dehydrogenase discriminates the CD133 liver cancer stem cell populations (2008), Mol. Cancer Res., 6, 1146-1153.
Organisms: Homo sapiens
Substrates and products: acetaldehyde + NAD+ + H2O -> acetate + NADH + H+
Cofactors: NAD+
Source tissue: cancer stem cell; HEP-3B cell; Hep-G2 cell; Huh-7 cell; liver cancer stem cell (ALDH1A1 is preferentially expressed in the CD133+ subpopulation); PLC-8024 cell
Molecular weight: 55450 Da (MALDI-TOF mass spectrometry)
pI: 6.3 (isoelectric focusing)
Names used: ALDH1A1

Chen, H.W.; Kuo, H.T.; Hwang, L.C.; Kuo, M.F.; Yang, R.C. Proteomic alteration of mitochondrial aldehyde dehydrogenase 2 in sepsis regulated by heat shock response (2007), Shock, 28, 710-716.
Organisms: Rattus norvegicus
Substrates and products: acetaldehyde + NAD+ + H2O -> acetate + NADH + H+
Cofactors: NAD+
Localisation: mitochondrion
Source tissue: liver
Post-translational modification: phosphoprotein
Molecular weight: 56400 Da (SDS-PAGE)
Names used: aldehyde dehydrogenase 2; ALDH2

Wierzchowski, J.; Pietrzak, M.; Szelag, M.; Wroczynski, P. Salivary aldehyde dehydrogenase-Reversible oxidation of the enzyme and its inhibition by caffeine, investigated using fluorimetric method (2008), Arch. Oral Biol., 53, 423-428.
Organisms: Homo sapiens
Natural substrates and products: involved in detoxication of a variety of aldehydes of plant origin, as well as those formed during food processing, or applied as food additives
Substrates and products: 2-naphthaldehyde + NAD+ + H2O -> 2-naphthalene carboxylate + NADH + H+; 6-dimethylamino-2-naphthaldehyde + NAD+ + H2O -> 6-dimethylamino-2-naphthalene carboxylate + NADH + H+ (activity assay); 6-methoxy-2-naphthaldehyde + NAD+ + H2O -> 6-methoxy-2-naphthalene carboxylate + NADH + H+ (activity assay)
Cofactors: NAD+; NADP+
Inhibitors (-): Caffeine; theophylline
Ki: 3.5 mM for Caffeine (apparent Ki value); 7.3 mM for theophylline (apparent Ki value)
IC50: 2.5 mM for Caffeine; 3.5 mM for theophylline
KM: 0.00024 mM for 2-naphthalene carboxylate (apparent Km value, diphosphate buffer, pH 8.1, cofactor NADH); 0.0012 mM for NAD+ (apparent Km value); 0.0017 mM for 6-dimethylamino-2-naphthaldehyde (apparent Km value, pyrophosphate buffer, pH 8.1, cofactor NAD+); 0.0079 mM for 6-dimethylamino-2-naphthaldehyde (apparent Km value, phosphate buffer, pH 7.3, cofactor NAD+); 0.0086 mM for 6-dimethylamino-2-naphthaldehyde (apparent Km value, phosphate buffer, pH 6.2, cofactor NAD+); 0.0114 mM for 6-dimethylamino-2-naphthaldehyde (apparent Km value, phosphate buffer, pH 8.0, cofactor NAD+)
Source tissue: saliva
Subunits: homodimer
Temperature optimum: 25 °C (activity assay)
Names used: aldehyde dehydrogenase; ALDH; ALDH3A1; benzaldehyde dehydrogenase

Mirabelli, P.; Di Noto, R.; Lo Pardo, C.; Morabito, P.; Abate, G.; Gorrese, M.; Raia, M.; Pascariello, C.; Scalia, G.; Gemei, M.; Mariotti, E.; Del Vecchio, L. Extended flow cytometry characterization of normal bone marrow progenitor cells by simultaneous detection of aldehyde dehydrogenase and early hematopoietic antigens: implication for erythroid differentiation studies (2008), BMC Physiol., 8, 13.
Organisms: Homo sapiens
Natural substrates and products: an aldehyde + NAD+ + H2O -> an acid + NADH + H+
Cofactors: NAD+
Inhibitors (-): 4-diethylaminobenzaldehyde (DEAB)
Localisation: cytosol
Source tissue: bone marrow
Application: medicine (findings are useful for basic studies about normal erythropoietic differentiation as well as for enabling the employment of ALDH as a red cell marker in polychromatic flow cytometry characterization of bone marrow from patients with aplastic anemia and myelodysplasia)
Names used: aldehyde dehydrogenase; ALDH

Morimoto, K.; Kim, S.J.; Tanei, T.; Shimazu, K.; Tanji, Y.; Taguchi, T.; Tamaki, Y.; Terada, N.; Noguchi, S. Stem cell marker aldehyde dehydrogenase 1-positive breast cancers are characterized by negative estrogen receptor, positive human epidermal growth factor receptor type 2, and high Ki67 expression (2009), Cancer Sci., 100, 1062-1068.
Organisms: Homo sapiens
Source tissue: breast cancer cell
Application: medicine (breast cancers with ALDH1+ cancer stem cells possess biologically aggressive phenotypes with a tendency leading to poor prognosis)
Names used: aldehyde dehydrogenase 1; ALDH1

Daiber, A.; Wenzel, P.; Oelze, M.; Schuhmacher, S.; Jansen, T.; Muenzel, T. Mitochondrial aldehyde dehydrogenase (ALDH-2)--maker of and marker for nitrate tolerance in response to nitroglycerin treatment (2009), Chem. Biol. Interact., 178, 40-47.
Organisms: Homo sapiens
Natural substrates and products: an aldehyde + NAD+ + H2O -> an acid + NADH + H+
Substrates and products: 2-hydroxy-3-nitrobenzaldehyde + NAD+ + H2O -> 2-hydroxy-3-nitrobenzoic acid + NADH + H+
Cofactors: NAD+
Inhibitors (-): benomyl
Localisation: mitochondrion
Source tissue: artery; lymphocyte; monocyte; neutrophil; vein
Application: medicine (white blood cell ALDH activity is a reliable marker for organic nitrate tachyphylaxis and may be a useful marker for clinical tolerance as well)
Names used: aldehyde dehydrogenase; ALDH-2; mitochondrial aldehyde dehydrogenase

Jelski, W.; Chrostek, L.; Zalewski, B.; Szmitkowski, M. Alcohol dehydrogenase (ADH) isoenzymes and aldehyde dehydrogenase (ALDH) activity in the sera of patients with gastric cancer (2008), Digest. Dis. Sci., 53, 2101-2105.
Organisms: Homo sapiens
Substrates and products: 6-methoxy-2-naphthaldehyde + NAD+ + H2O -> 6-methoxy-2-naphthoate + NADH + H+ (activity assay)
Cofactors: NAD+
Specific activity: men, n = 34, control, age 56 - 70, median 2.953 mU/l, range 1.721 - 6.227 mU/l; men, n = 34, gastric cancer, age 58 - 72, median 3.002 mU/l, range 1.734 - 7.038 mU/l; total group, n = 55, control, age 53 - 70, median 2.918 mU/l, range 1.635 - 6.227 mU/l; total group, n = 55, gastric cancer, age 54 - 72, median 2.983 mU/l, range 1.624 - 7.038 mU/l; women, n = 21, control, age 53 - 67, median 2.906 mU/l, range 1.635 - 5.224 mU/l; women, n = 21, gastric cancer, age 54 - 70, median 2.968 mU/l, range 1.624 - 6.163 mU/l
pH optimum: 8.5 (activity assay)
Application: medicine (serum levels of aldehyde dehydrogenase are not significantly higher in patients with gastric cancer in comparison with the healthy group)
Names used: aldehyde dehydrogenase; ALDH

Jelski, W.; Kozlowski, M.; Laudanski, J.; Niklinski, J.; Szmitkowski, M. The activity of class I, II, III, and IV alcohol dehydrogenase (ADH) isoenzymes and aldehyde dehydrogenase (ALDH) in esophageal cancer (2009), Digest. Dis. Sci., 54, 725-730.
Organisms: Homo sapiens
Substrates and products: 6-methoxy-2-naphthaldehyde + NAD+ + H2O -> 6-methoxy-2-naphthoate + NADH + H+ (activity assay)
Cofactors: NAD+
Specific activity: 0.000047 µmol/min/mg (tested group, n = 32, squamous cell cancer, mean); 0.000048 µmol/min/mg (tested group, n = 59, healthy tissue, mean); 0.000049 µmol/min/mg (tested group, n = 59, esophageal cancer, mean); 0.00005 µmol/min/mg (non-drinkers, n = 24, healthy tissue, mean); 0.000051 µmol/min/mg (drinkers, n = 35, healthy tissue, mean); 0.000051 µmol/min/mg (non-drinkers, n = 24, healthy tissue, median); 0.000052 µmol/min/mg (non-drinkers, n = 24, esophageal cancer, mean); 0.000052 µmol/min/mg (tested group, n = 27, adenocarcinoma, mean); 0.000052 µmol/min/mg (tested group, n = 59, healthy tissue, median); 0.000053 µmol/min/mg (tested group, n = 32, squamous cell cancer, median); 0.000054 µmol/min/mg (drinkers, n = 35, esophageal cancer, mean); 0.000054 µmol/min/mg (drinkers, n = 35, healthy tissue, median); 0.000054 µmol/min/mg (non-drinkers, n = 24, esophageal cancer, median); 0.000055 µmol/min/mg (tested group, n = 59, esophageal cancer, median); 0.000058 µmol/min/mg (drinkers, n = 35, esophageal cancer, median); 0.000059 µmol/min/mg (tested group, n = 27, adenocarcinoma, median)
Source tissue: adenocarcinoma cell; esophageal cancer cell; esophageal squamous cell carcinoma cell; esophagus
pH optimum: 8.5 (activity assay)
Application: medicine (ALDH activity is observed in esophageal cancer tissues)
Names used: aldehyde dehydrogenase; ALDH

Jelski, W.; Orywal, K.; Panek, B.; Gacko, M.; Mroczko, B.; Szmitkowski, M. The activity of class I, II, III and IV of alcohol dehydrogenase (ADH) isoenzymes and aldehyde dehydrogenase (ALDH) in the wall of abdominal aortic aneurysms (2009), Exp. Mol. Pathol., 87, 59-62.
Organisms: Homo sapiens
Substrates and products: 6-methoxy-2-naphthaldehyde + NAD+ + H2O -> 6-methoxy-2-naphthoate + NADH + H+
Cofactors: NAD+
Source tissue: abdominal aorta (aneurysm wall)
Names used: ALDH

Kato, T.; Miyanaga, A.; Kanaya, S.; Morikawa, M. Gene cloning and characterization of an aldehyde dehydrogenase from long-chain alkane-degrading Geobacillus thermoleovorans B23 (2009), Extremophiles, 14, 33-39.
Organisms: Geobacillus thermoleovorans, Geobacillus thermoleovorans B23
Substrates and products: tetradecanal + NAD+ + H2O -> tetradecanoate + NADH (high activity) [Geobacillus thermoleovorans, Geobacillus thermoleovorans B23]
Cofactors: NAD+ [Geobacillus thermoleovorans]
Metals and ions: Ba2+ (the activity is elevated to 2-3fold in the presence of 2 mM Ba2+) [Geobacillus thermoleovorans]; Ca2+ (the activity is elevated to 2-3fold in the presence of 2 mM Ca2+) [Geobacillus thermoleovorans]; Sr2+ (the activity is elevated to 2-3fold in the presence of 2 mM Sr2+) [Geobacillus thermoleovorans]
Inhibitors (-): Mg2+ [Geobacillus thermoleovorans]; Zn2+ [Geobacillus thermoleovorans]
Expression: up-regulated (transcription level of Bt-aldh is increased upon alkane degradation) [Geobacillus thermoleovorans]
Subunits: homooctamer (8 * 53886, calculated from amino acid sequence) [Geobacillus thermoleovorans]
Molecular weight: 53886 Da (8 * 53886, calculated from amino acid sequence) [Geobacillus thermoleovorans]
pH optimum: 10 [Geobacillus thermoleovorans]
Temperature optimum: 50-55 °C [Geobacillus thermoleovorans]
Purification: ammonium sulfate precipitation, column chromatography, gel filtration [Geobacillus thermoleovorans]
Names used: Bt-Aldh [Geobacillus thermoleovorans]

Huellner, M.W.; Schrepfer, S.; Weyand, M.; Weiner, H.; Wimplinger, I.; Eschenhagen, T.; Rau, T. Inhibition of aldehyde dehydrogenase type 2 attenuates vasodilatory action of nitroglycerin in human veins (2008), FASEB J., 22, 2561-2568.
Organisms: Homo sapiens
Natural substrates and products: an aldehyde + NAD+ + H2O -> an acid + NADH + H+
Substrates and products: glyceryl trinitrate + NADH + H+ -> 1,2-glyceryl dinitrate + nitrite + NAD+; propanal + NAD+ + H2O -> propanoic acid + NADH + H+ (activity assay)
Cofactors: NAD+
Inhibitors (-): 1-ethoxycyclopropanol; Chloral hydrate; cyanamide
Specific activity: 0.00088 µmol/min/mg
Localisation: mitochondrion
Source tissue: vein
Molecular weight: 57000 Da (determined by SDS-PAGE and Western Blot analysis)
pH optimum: 8.8 (activity assay)
Application: medicine (in human capacitance vessels ALDH2 is s a key enzyme for the biotransformation of the frequently used antianginal drug nitroglycerin)
Names used: aldehyde dehydrogenase type 2; ALDH2

Maninang, J.; Lizada, M.; Gemma, H. Inhibition of aldehyde dehydrogenase enzyme by Durian (Durio zibethinus Murray) fruit extract (2009), Food Chem., 117, 352-355.
Organisms: Saccharomyces cerevisiae
Substrates and products: acetaldehyde + NAD+ + H2O -> acetate + NADH + H+ (activity assay)
Cofactors: NAD+
Inhibitors (-): diethyl disulfide; Durio zibethinus Murray fruit extract; Tetraethylthiuram disulfide (disulfiram)
pH optimum: 8 (activity assay)
Names used: aldehyde dehydrogenase; ALDH; yALDH

Davis, J.; Davis, D.; Norman, B.; Piatigorsky, J. Gene expression of the mouse corneal crystallin Aldh3a1: activation by Pax6, Oct1, and p300 (2008), Invest. Ophthalmol. Vis. Sci., 49, 1814-1826.
Organisms: Mus musculus
Natural substrates and products: Aldh3a1 metabolizes toxic aldehydes produced by light-induced lipid peroxidation
Cofactors: NADPH
Activators (+): Oct1 (activates gene expression of the corneal crystallin Aldh3a1); p300 (activates gene expression of the corneal crystallin Aldh3a1); Pax6 (activates gene expression of the corneal crystallin Aldh3a1)
Source tissue: cornea; corneal epithelium
Molecular weight: 58000 Da (determined by SDS-PAGE and Western Blot analysis)
Cloning: Aldh3a1 promoter fragments are constructed and subcloned into the pGL3 basic vector
Purification: corneal epithelial extracts are prepared
Names used: aldehyde dehydrogenase 3A1; ALDH3A1

Beretta, M.; Gruber, K.; Kollau, A.; Russwurm, M.; Koesling, D.; Goessler, W.; Keung, W.M.; Schmidt, K.; Mayer, B. Bioactivation of nitroglycerin by purified mitochondrial and cytosolic aldehyde dehydrogenases (2008), J. Biol. Chem., 283, 17873-17880.
Organisms: Homo sapiens
Substrates and products: acetaldehyde + NAD+ + H2O -> acetate + NADH + H+ (activity assay); glyceryl trinitrate + NADH + H+ -> 1,2-glyceryl dinitrate + nitrite + NAD+; glyceryl trinitrate + NADH + H+ -> 1,3-glyceryl dinitrate + nitrite + NAD+
Cofactors: NAD+
Inhibitors (-): Chloral hydrate; daidzin
KM: 0.00033 mM for acetaldehyde; 0.2 mM for acetaldehyde
Specific activity: 0.00018 µmol/min/mg (conversion of glycerol trinitrate to 1,3-glycerol dinitrate); 0.00066 µmol/min/mg (conversion of glycerol trinitrate to 1,3-glycerol dinitrate); 0.003 µmol/min/mg (conversion of glycerol trinitrate to 1,2-glycerol dinitrate); 0.009 µmol/min/mg (conversion of glycerol trinitrate to 1,2-glycerol dinitrate)
Localisation: cytosol; mitochondrion
Source tissue: liver
pH optimum: 7.4 (incubation of ALDH with 14C-labeled nitroglycerin); 9 (activity assay)
Temperature optimum: 25 °C (activity assay); 37 °C (incubation of ALDH with 14C-labeled nitroglycerin)
Cloning: into the vector pT7.7 for expression in Escherichia coli BL21DE3 cells
Purification: by p-hydroxyacetophenone affinity chromatography; by p-hydroxyacetophenone affinity chromatography and gel filtration
Names used: aldehyde dehydrogenase 1; aldehyde dehydrogenase 2; ALDH1; ALDH2

Giebultowicz, J.; Wolinowska, R.; Sztybor, A.; Pietrzak, M.; Wroczy?ski, P.; Wierzchowski, J. Salivary aldehyde dehydrogenase: activity towards aromatic aldehydes and comparison with recombinant ALDH3A1 (2009), Molecules, 14, 2363-2372.
Organisms: Homo sapiens
Substrates and products: 1-naphthaldehyde + NAD+ + H2O -> 1-naphthoic acid + NADH + H+; 2-naphthaldehyde + NAD+ + H2O -> 2-naphthoic acid + NADH + H+; 4-dimethylamino-1-naphthaldehyde + NAD+ + H2O -> 4-dimethylamino-1-naphthoic acid + NADH + H+; 4-dimethylaminobenzaldehyde + NAD+ + H2O -> 4-dimethylaminobenzoate + NADH + H+; 4-hydroxy-3-methoxybenzaldehyde + NAD+ + H2O -> 4-hydroxy-3-methoxybenzoate + NADH + H+; 4-methoxy-1-naphthaldehyde + NAD+ + H2O -> 4-methoxy-1-naphthoic acid + NADH + H+; 4-methoxybenzaldehyde + NAD+ + H2O -> 4-methoxybenzoate + NADH + H+; 6-dimethylamino-2-naphthaldehyde + NAD+ + H2O -> 6-dimethylamino-2-naphthoic acid + NADH + H+; 6-methoxy-2-naphthaldehyde + NAD+ + H2O -> 6-methoxy-2-naphthoic acid + NADH + H+; 7-methoxy-1-naphthaldehyde + NAD+ + H2O -> 7-methoxy-1-naphthoic acid + NADH + H+; benzaldehyde + NAD+ + H2O -> benzoate + NADH + H+; cinnamic aldehyde + NAD+ + H2O -> cinnamic acid + NADH + H+
Cofactors: NAD+
KM: 0.00016 mM for 6-methoxy-2-naphthaldehyde (recombinant ALDH3A1); 0.0002 mM for 6-methoxy-2-naphthaldehyde (salivary ALDH); 0.0004 mM for 2-naphthaldehyde (recombinant ALDH3A1); 0.00046 mM for 2-naphthaldehyde (salivary ALDH); 0.0042 mM for 4-Dimethylaminobenzaldehyde (recombinant ALDH3A1); 0.006 mM for cinnamic aldehyde (recombinant ALDH3A1); 0.0072 mM for 6-dimethylamino-2-naphthaldehyde (salivary ALDH); 0.019 mM for 4-methoxybenzaldehyde (recombinant ALDH3A1); 0.02 mM for 6-dimethylamino-2-naphthaldehyde (recombinant ALDH3A1); 0.148 mM for benzaldehyde (recombinant ALDH3A1); 0.155 mM for 4-hydroxy-3-methoxybenzaldehyde (recombinant ALDH3A1); 0.16 mM for benzaldehyde (salivary ALDH)
Source tissue: cornea; lung; saliva; stomach
Subunits: homodimer
Molecular weight: 52000 Da (determined by SDS-PAGE)
pH optimum: 7.5 (activity assay)
Temperature optimum: 25 °C (activity assay)
Cloning: into the vector pET28a for expression in Escherichia coli BL21DE3 cells
Purification: recombinant ALDH3A1 is isolated with Ni-NTA Fast Start Kit
Names used: aldehyde dehydrogenase; ALDH3A1; sALDH; salvery aldehyde dehydrogenase

Chiang, C.P.; Wu, C.W.; Lee, S.P.; Chung, C.C.; Wang, C.W.; Lee, S.L.; Nieh, S.; Yin, S.J. Expression pattern, ethanol-metabolizing activities, and cellular localization of alcohol and aldehyde dehydrogenases in human pancreas: implications for pathogenesis of alcohol-induced pancreatic injury (2009), Alcohol. Clin. Exp. Res., 33, 1059-1068.
Organisms: Homo sapiens
Substrates and products: acetaldehyde + NAD+ + H2O -> acetate + NADH + H+
Cofactors: NAD+
Inhibitors (-): cyanamide (complete inhibition at 0.5 mM); inclusion of protease inhibitors, 1 mM benzamidine and 1 mM phenylmethylsulfonyl fluoride, in preparation of homogenate supernatants slightly inhibit ALDH activity
Source tissue: pancreas (the activities of ALDH1A1 and ALDH2 are detected in the acini and islets, particularly prominent in the ductal cells. There is extremely low protein content of ALDH3A1 in pancreas)
Molecular weight: 54000 Da (isoform ALDH3A1, SDS-PAGE); 55000 Da (isoforms ALDH1A1 and ALDH2, SDS-PAGE)
Storage: -70°C, liquid nitrogen, 6 months, the enzyme remains stable
Names used: ALDH; ALDH1A1 (isoform); ALDH2 (isoform); ALDH3A1 (isoform)

Lopez-Sanchez, A.; Floriano, B.; Andujar, E.; Hernaez, M.J.; Santero, E. Tetralin-induced and ThnR-regulated aldehyde dehydrogenase and beta-oxidation genes in Sphingomonas macrogolitabida strain TFA (2010), Appl. Environ. Microbiol., 76, 110-118.
Organisms: Sphingopyxis macrogoltabida, Sphingopyxis macrogoltabida TFA
Substrates and products: no activity is detected when NADP+ is used as the oxidant instead of NAD+ [Sphingopyxis macrogoltabida, Sphingopyxis macrogoltabida TFA]; pimelic semialdehyde + NAD+ + H2O -> ? [Sphingopyxis macrogoltabida, Sphingopyxis macrogoltabida TFA]
Cofactors: NAD+ [Sphingopyxis macrogoltabida]
Activators (+): ThnG activity is not affected by the addition of 0.5 mM coenzyme A or dithiothreitol [Sphingopyxis macrogoltabida]
Variants: the TFA T-668 mutant is obtained by insertion of a nonpolar KIXX cassette into the NaeI site of thnG, resulting in truncation of the gene beyond codon 169, the mutant shows reduced but clearly evident ALDH activity [Sphingopyxis macrogoltabida]
Cloning: expressed in Escherichia coli C41 cells [Sphingopyxis macrogoltabida]
Names used: NAD+-pimelic semialdehyde-dependent aldehyde dehydrogenase [Sphingopyxis macrogoltabida]; ThnG [Sphingopyxis macrogoltabida]

Nakamura, T.; Ichinose, H.; Wariishi, H. Cloning and heterologous expression of two aryl-aldehyde dehydrogenases from the white-rot basidiomycete Phanerochaete chrysosporium (2010), Biochem. Biophys. Res. Commun., 394, 470-475.
Organisms: Phanerodontia chrysosporium, Phanerodontia chrysosporium ATCC 34541
Substrates and products: 3,4,5-trimethoxybenzaldehyde + NAD+ + H2O -> 3,4,5-trimethoxybenzoic acid + NADH + H+ [Phanerodontia chrysosporium]; 3,4-dihydroxybenzaldehyde + NAD+ + H2O -> 3,4-dihydroxybenzoic acid + NADH + H+ [Phanerodontia chrysosporium]; 3,4-dimethoxy-5-hydroxybenzaldehyde + NAD+ + H2O -> 3,4-dimethoxy-5-hydroxybenzoic acid + NADH + H+ [Phanerodontia chrysosporium]; 3,4-dimethoxybenzaldehyde + NAD+ + H2O -> 3,4-dimethoxybenzoic acid + NADH + H+ [Phanerodontia chrysosporium]; 4-hydroxy-3,5-dimethoxybenzaldehyde + NAD+ + H2O -> 4-hydroxy-3,5-dimethoxybenzoic acid + NADH + H+ [Phanerodontia chrysosporium]; 4-hydroxy-3-methoxybenzaldehyde + NAD+ + H2O -> 4-hydroxy-3-methoxybenzoic acid + NADH + H+ [Phanerodontia chrysosporium]; 4-hydroxybenzaldehyde + NAD+ + H2O -> 4-hydroxybenzoic acid + NADH + H+ [Phanerodontia chrysosporium]; benzaldehyde + NAD+ + H2O -> benzoate + NADH + H+ (best substrate, isoform ALDH1 shows 2fold greater catalytic activity against benzaldehyde than against other substrates, while isoform ALDH2 shows no substrate preferences) [Phanerodontia chrysosporium]; vanillin + NAD+ + H2O -> vanillic acid + NADH + H+ [Phanerodontia chrysosporium]
Cofactors: NAD+ [Phanerodontia chrysosporium]
Expression: up-regulated (both ALDH isoforms are translationally up-regulated in response to exogenous addition of vanillin) [Phanerodontia chrysosporium]
Source tissue: mycelium [Phanerodontia chrysosporium]
Molecular weight: 53300 Da (isoform ALDH1, calculated from amino acid sequence) [Phanerodontia chrysosporium]; 55400 Da (isoform ALDH2, calculated from amino acid sequence) [Phanerodontia chrysosporium]
pH optimum: 10 [Phanerodontia chrysosporium]
pI: 5.9 (isoform ALDH1, calculated from amino acid sequence) [Phanerodontia chrysosporium]; 6.1 (isoform ALDH2, calculated from amino acid sequence) [Phanerodontia chrysosporium]
pH stability: 4 (enzymatic reactions at pH 4.0 show only 5-10% of the maximum activities observed at pH 10.0) [Phanerodontia chrysosporium]
Cloning: expressed in Escherichia coli BL21 (DE3) pLysS cells [Phanerodontia chrysosporium]
Purification: His Gravi-Trap column chromatography [Phanerodontia chrysosporium]
Names used: ALDH1 (isoform) [Phanerodontia chrysosporium]; ALDH2 (isoform) [Phanerodontia chrysosporium]; aryl-aldehyde dehydrogenases [Phanerodontia chrysosporium]

Raj, S.; Rathnasingh, C.; Jung, W.; Selvakumar, E.; Park, S. A novel NAD+-dependent aldehyde dehydrogenase encoded by the puuC gene of Klebsiella pneumoniae DSM 2026 that utilizes 3-hydroxypropionaldehyde as a substrate (2010), Biotechnol. Bioprocess Eng., 15, 131-138.
Organisms: Klebsiella pneumoniae, Klebsiella pneumoniae DSM 2026
Substrates and products: 2-furaldehyde + NAD+ + H2O -> 2-furanoic acid + NADH + H+ (the activity on 2-furaldehyde is 22% of that on 3-hydroxypropionaldehyde) [Klebsiella pneumoniae]; 3-hydroxypropionaldehyde + NAD+ + H2O -> 3-hydroxypropanoate + NADH + 2 H+ (the activity on 3-hydroxypropionaldehyde is about 70% of that on valeraldehyde) [Klebsiella pneumoniae]; acetaldehyde + NAD+ + H2O -> acetate + NADH + H+ (the activity on acetaldehyde is about 50% of that on valeraldehyde) [Klebsiella pneumoniae, Klebsiella pneumoniae DSM 2026]; benzaldehyde + NAD+ + H2O -> benzoate + NADH + H+ (the activity on benzaldehyde is 35% of that on 3-hydroxypropionaldehyde) [Klebsiella pneumoniae, Klebsiella pneumoniae DSM 2026]; butyraldehyde + NAD+ + H2O -> butanoate + NADH + H+ (the activity on butyraldehyde is about 95% of that on valeraldehyde) [Klebsiella pneumoniae]; isovaleraldehyde + NAD+ + H2O -> isovalerate + NADH + H+ (the activity on isovaleraldehyde is about 80% of that on valeraldehyde) [Klebsiella pneumoniae]; no appreciable activity is observed on formaldehyde [Klebsiella pneumoniae, Klebsiella pneumoniae DSM 2026]; propionaldehyde + NAD+ + H2O -> propionate + NADH + H+ (the activity on propionaldehyde is about 55% of that on valeraldehyde) [Klebsiella pneumoniae, Klebsiella pneumoniae DSM 2026]; valeraldehyde + NAD+ + H2O -> valerate + NADH + H+ (most preferred substrate, 100% activity) [Klebsiella pneumoniae, Klebsiella pneumoniae DSM 2026]
Cofactors: NAD+ (NAD+ is the preferred coenzyme over NADP+) [Klebsiella pneumoniae]
Activators (+): beta-mercaptoethanol (161.09% activity at 1 mM) [Klebsiella pneumoniae]; dithiothreitol (147.48% activity at 1 mM) [Klebsiella pneumoniae]; Semicarbazide hydrochloride (118.98% activity at 1 mM) [Klebsiella pneumoniae]
Inhibitors (-): Ag+ (complete inhibition at 1 mM) [Klebsiella pneumoniae]; Co2+ (89.01% residual activity at 1 mM) [Klebsiella pneumoniae]; Cu2+ (complete inhibition at 1 mM) [Klebsiella pneumoniae]; Fe2+ (26.34% residual activity at 1 mM) [Klebsiella pneumoniae]; Hg2+ (complete inhibition at 1 mM) [Klebsiella pneumoniae]; Li+ (90.64% residual activity at 1 mM) [Klebsiella pneumoniae]; Mg2+ (93.64% residual activity at 1 mM) [Klebsiella pneumoniae]; Na+ (89.17% residual activity at 1 mM) [Klebsiella pneumoniae]; NH3 (92.06% residual activity at 1 mM) [Klebsiella pneumoniae]; Ni2+ (89.54% residual activity at 1 mM) [Klebsiella pneumoniae]; Zn2+ (35.91% residual activity at 1 mM) [Klebsiella pneumoniae]
KM: 0.09 mM for NAD+ (recombinant enzyme, in 50 mM potassium phosphate buffer, at pH 8.0 and 45°C) [Klebsiella pneumoniae]; 0.14 mM for Valeraldehyde (recombinant enzyme, in 50 mM potassium phosphate buffer, at pH 8.0 and 45°C) [Klebsiella pneumoniae]; 0.21 mM for Isovaleraldehyde (recombinant enzyme, in 50 mM potassium phosphate buffer, at pH 8.0 and 45°C) [Klebsiella pneumoniae]; 0.26 mM for Butyraldehyde (recombinant enzyme, in 50 mM potassium phosphate buffer, at pH 8.0 and 45°C) [Klebsiella pneumoniae]; 0.48 mM for 3-hydroxypropionaldehyde (recombinant enzyme, in 50 mM potassium phosphate buffer, at pH 8.0 and 45°C) [Klebsiella pneumoniae]
kcat/KM: 41.44 mM-1 s-1 for 3-hydroxypropionaldehyde (recombinant enzyme, in 50 mM potassium phosphate buffer, at pH 8.0 and 45°C) [Klebsiella pneumoniae]; 117.2 mM-1 s-1 for Butyraldehyde (recombinant enzyme, in 50 mM potassium phosphate buffer, at pH 8.0 and 45°C) [Klebsiella pneumoniae]; 121.9 mM-1 s-1 for Isovaleraldehyde (recombinant enzyme, in 50 mM potassium phosphate buffer, at pH 8.0 and 45°C) [Klebsiella pneumoniae]; 207.1 mM-1 s-1 for Valeraldehyde (recombinant enzyme, in 50 mM potassium phosphate buffer, at pH 8.0 and 45°C) [Klebsiella pneumoniae]; 254.7 mM-1 s-1 for NAD+ (recombinant enzyme, in 50 mM potassium phosphate buffer, at pH 8.0 and 45°C) [Klebsiella pneumoniae]
Specific activity: 3.13 µmol/min/mg (crude extract, using 3-hydroxypropionaldehyde as substrate, in 50 mM, potassium phosphate buffer, at pH 8.0 and 45°C) [Klebsiella pneumoniae]; 27.73 µmol/min/mg (after 8.86fold purification, using 3-hydroxypropionaldehyde as substrate, in 50 mM, potassium phosphate buffer, at pH 8.0 and 45°C) [Klebsiella pneumoniae]
Molecular weight: 53000 Da (recombinant enzyme, SDS-PAGE) [Klebsiella pneumoniae]
pH optimum: 8 [Klebsiella pneumoniae]
pH range: 7-9 [Klebsiella pneumoniae]
Temperature optimum: 45 °C [Klebsiella pneumoniae]
pH stability: 6 (the enzyme activity is completely abolished at pH 6.0) [Klebsiella pneumoniae]
Thermal stability: 30-60 °C (the enzyme is stable between 30°C and 50°C, but becomes unstable at 60°C) [Klebsiella pneumoniae]
Cloning: expressed in Escherichia coli BL21(DE3) cells (strain SH-KAD2) [Klebsiella pneumoniae]
Purification: Ni-NTA column chromatography [Klebsiella pneumoniae]
Names used: ALDH [Klebsiella pneumoniae]; NAD+-dependent aldehyde dehydrogenase [Klebsiella pneumoniae]; NAD+-specific ALDH [Klebsiella pneumoniae]; PuuC [Klebsiella pneumoniae]

Wei, Y.; Lin, M.; Oliver, D. The roles of aldehyde dehydrogenases (ALDHs) in the PDH bypass of Arabidopsis (2009), BMC Biochem., 10, 7-7.
Organisms: Arabidopsis thaliana
Natural substrates and products: acetaldehyde + NAD+ + H2O -> acetate + NADH + H+
Cofactors: NAD+
Localisation: cytosol; mitochondrion
Names used: ALDH

Wenzl, M.V.; Woelkart, G.; Stessel, H.; Beretta, M.; Schmidt, K.; Mayer, B. Different effects of ascorbate deprivation and classical vascular nitrate tolerance on aldehyde dehydrogenase-catalysed bioactivation of nitroglycerin (2009), Br. J. Pharmacol., 156, 1248-1255.
Organisms: Cavia porcellus
Inhibitors (-): Chloral hydrate; daidzin
Function: malfunction (vascular tolerance to nitroglycerin may be caused by impaired nitroglycerin bioactivation due to inactivation of mitochondrial aldehyde dehydrogenase ALDH2)
Localisation: mitochondrion
Source tissue: aorta
Names used: ALDH2